Type: protein
Organism: Homo sapiens

Targets:
[this protein] up-regulates the activity of AKAP9 by binding. PMID 16339516
[this protein] up-regulates ICAM1 by binding. PMID 23994464
[this protein] is a component of AL/b2 integrin (complex). PMID 16988024

Regulator: ITGAL
Identifier: P20701
Protein name: Integrin alpha-L